Caption: Major pathway of cholesterol synthesis in cells. Two molecules of acetyl-CoA condense and form HMG-CoA with the addition of a third acetyl-CoA molecule. The process to form cholesterol involves nearly 30 reaction steps. There are two rate-limiting steps catalyzed by HMGCR and SM.
Paper: Intracellular Cholesterol Synthesis and Transport. Qingyang Shi, et al. Front Cell Dev Biol. 2022;10:819281. PMC8978673, F1
Pathway figure: Intracellular Cholesterol Synthesis and Transport
